Molybdopterin biosynthesis in Bombyx mori (Silk moth)

Class: Cofactor biosynthesis

Member: Molybdenum cofactor biosynthesis protein 1, gene MOCS1, UniProt A0A1L7NVA6, EC 4.1.99.22, 4.6.1.17
  GTP + AH2 + S-adenosyl-L-methionine = (8S)-3',8-cyclo-7,8-dihydroguanosine 5'-triphosphate + 5'-deoxyadenosine + L-methionine + A + H(+) [RHEA:49576]
  (8S)-3',8-cyclo-7,8-dihydroguanosine 5'-triphosphate = cyclic pyranopterin phosphate + diphosphate [RHEA:49580]
  Cofactors: [4Fe-4S] cluster
  Location: Cytoplasm, cytosol. [Isoform MOCS1A]: Mitochondrion matrix. [Isoform MOCS1B]: Mitochondrion matrix
  Function: Isoform MOCS1A and isoform MOCS1B probably form a complex that catalyzes the conversion of 5'-GTP to cyclic pyranopterin monophosphate (cPMP) (PubMed:27041280). MOCS1A catalyzes the cyclization of GTP to (8S)-3',8-cyclo-7,8-dihydroguanosine 5'-triphosphate and MOCS1B catalyzes the subsequent conversion of (8S)-3',8-cyclo-7,8-dihydroguanosine 5'-triphosphate to cPMP (By similarity).
  Evidence for the pathway: curator inference
Member: Molybdenum cofactor sulfurase, gene mal, UniProt Q8IU29, EC 2.8.1.9
  Mo-molybdopterin + L-cysteine + AH2 = thio-Mo-molybdopterin + L-alanine + A + H2O [RHEA:42636]
  Cofactors: pyridoxal 5'-phosphate
  Function: Sulfurates the molybdenum cofactor. Sulfation of molybdenum is essential for xanthine dehydrogenase (XDH) and aldehyde oxidase (ADO) enzymes in which molybdenum cofactor is liganded by 1 oxygen and 1 sulfur atom in active form.
  Evidence for the pathway: by similarity
